Organism: Synechococcus elongatus PCC 7942
Source: SynelCyc 26.5

Reaction steps:
1. KaiC circadian clock protein + 2 ATP => KaiC-Pser-Pthr + ADP
   no enzyme is linked to this step in the database

Genes (1): kaiC

This is the pathway circadian clock oscillator KaiABC

Identifier: PWY490-12
Pathway class: Signal transduction pathways
Evidence: experimental
References: PMID 15347809

Summary:
The kaiA, kaiB and kaiC genes are essential components of the cyanobacterial central oscillator. The kai genes are expressed from two promoters: one drives expression of kaiA, and another upstream of kaiB drives expression of a kaiBC dicistron. The kaiBC promoter shows robust rhythmicity and expression peaks every 24 hours, while the kaiA promoter is not rhythmical. KaiC can repress circadian gene expression, including its own. However, the main control of the circadian clock is achieved by post-translational mechanisms and not by transcriptional regulation.

KaiC undergoes autophosphorylation, modifying two adjacent serine and threonine residues, and possibly a third phosphorylation site [PMID 15347809]. The activated KaiC is believed to be a negative regulator of the circadian expression of all genes in the genome [PMID 15347812].

The level of phosphorylated KaiC is regulated by the other Kai proteins: specifically, KaiA stimulates KaiC autophosphorylation, while KaiB attenuates it [PMID 12438647, 12727879]. The phosphorylation state of KaiC fluctuates throughout the circadian cycle, and is believed to be crucial for circadian timing.

The KaiA, KaiB and KaiC protein complexes physically interact with each other. A temperature-compensated rhythm of KaiC phosphorylation can be maintained in vitro when only KaiA, KaiB, KaiC and ATP are present, providing unequivocal evidence that the Kai proteins comprise the cyanobacterial circadian oscillator [PMID 15831759]. However, this post-translational oscillation, while crucial for proper clock function, is not itself, the clock. The work of the complete clock system, with its input and output pathways, coordinates the activity of the Kai oscillation with the environmental day-night cycle [PMID 17804240].

The KaiABC-based central oscillator regulates the RpaA response regulator via the KaiC-interacting SasA histidine kinase to activate transcription, thereby generating rhythmic circadian gene expression.

Another gene that may be involved in this pathway is labA (low-amplitude and bright). In the absence of labA, overexpression of KaiC no longer represses its own transcription, which suggests that KaiC acts through LabA to repress transcription [PMID 17210789].

KaiC contains two ATP/GTP-binding Walker's motif As. Triphosphate nucleotides bind to the two Walker's motif As, and their binding induces hexamerization [PMID 12622725].
